Relations of Homo sapiens IZUMO1 in Comparative Toxicogenomics Database, through Pathway Commons
This database curates links between chemicals and genes. Its gene-to-gene pairs are inferred by rule, often only because both genes are linked to the same chemical, so the cited papers may not show a direct effect.

IZUMO1 is affected by 2-palmitoylglycerol [PMID 37199045]; CGP 52608 [PMID 28238834]; benzo[a]pyrene [PMID 27901495]; bisphenol A [PMID 25181051, 31715268, 32387340]; fonofos [PMID 22847954]; paracetamol [PMID 22230336]; parathion [PMID 22847954]; terbufos [PMID 22847954].
IZUMO1 is in a complex with RORA.